Kinetic measurements of one enzymatic reaction
Escherichia coli: acid phosphatase (EC 3.1.3.2).
  forward direction; rate law Michaelis-Menten; recombinant; pH 6, 37 °C; Km(Uridine 3'-phosphate) 1.2e-06 M, kcat 61 s^-1, kcat/Km(Uridine 3'-phosphate) 5.1e+07 M^-1 s^-1, concentration(unknown compound) 1.42e-08 M
Homo sapiens: nucleotidase (EC 3.1.3.31).
  forward direction; pH 6, 37 °C; concentration(Mg2+) 0.02 M, Vmax 5.85e-07 mol s^-1 g^-1, concentration(unknown compound) 0.04 mg/ml, Km(Uridine 3'-phosphate) 7.5e-05 M, concentration(Uridine 3'-phosphate) 0 to 0.001 M
Lupinus luteus: acid phosphatase (EC 3.1.3.2). Source: Purification and characterization of acid phosphatase from yellow lupin (Lupinus luteus) seeds (PMID 9300805).
  forward direction; tissue seed; rate law Michaelis-Menten; recombinant; pH 5.4, 30 °C; Vmax 0.0326 ± 0.001383 katal g^-1, Vmax/Km(Uridine 3'-phosphate) 50.93 katal M^-1 g^-1, Km(Uridine 3'-phosphate) 0.00064 ± 0.0001 M
Rattus norvegicus: nucleotidase (EC 3.1.3.31). Source: A new nucleotidase of rat liver with activity toward 3'-and 5'-nucleotides (PMID 4326159).
  forward direction; tissue liver; activated by Mg2+; rate law Michaelis-Menten; pH 6.1, 37 °C; Vmax 0.0001083 mol s^-1 g^-1, Km(Uridine 3'-phosphate) 0.00016 M, concentration(unknown compound) 0.0004 mg/ml, concentration(Mg2+) 0.02 M, concentration(Uridine 3'-phosphate) 0 to 0.004 M
Rattus norvegicus: nucleotidase (EC 3.1.3.31). Source: Deoxyinosine-activated nucleotidase purified from rat spleen. Evidence for its identity with liver enzyme (PMID 506609).
  forward direction; tissue spleen; pH 6.1, 37 °C; concentration(Uridine 3'-phosphate) 0 to 0.0025 M, Km(Uridine 3'-phosphate) 0.00017 M

Reaction: H2O + Uridine 3'-phosphate <-> Phosphate + Uridine (SABIO-RK)